# Histidine-rich glycoprotein (gene HRG, UniProt P33433, BMDBP01380)

Organism: Bos taurus
Type: enzyme
General function: Inorganic ion transport and metabolism
Specific function: Plasma glycoprotein that binds a number of ligands such as heme, heparin, heparan sulfate, thrombospondin, plasminogen, and divalent metal ions. Inhibits rosette formation. Acts as an adapter protein and implicated in regulating many processes such as immune complex and pathogen clearance, cell adhesion, angiogenesis, coagulation and fibrinolysis. Mediates clearance of necrotic cells through enhancing the phagocytosis of necrotic cells in a heparan sulfate-dependent pathway. This process can be regulated by the presence of certain HRG ligands such as heparin and zinc ions. Binds to IgG subclasses of immunoglobins containing kappa and lambda light chains with different affinities regulating their clearance and inhibiting the formation of insoluble immune complexes. Tethers plasminogen to the cell surface. Binds T-cells and alters the cell morphology. Modulates angiogenesis by blocking the CD6-mediated antiangiongenic effect of thrombospondins, THBS1 and THBS2 (By similarity).

## Associated metabolites
L-Lysine; Heparin